Transcriptome Differences in Normal Human Bronchial Epithelial Cells in Response to Influenza A pdmH1N1 or H7N9 Virus Infection
Transcriptome Differences in Normal Human Bronchial Epithelial Cells in Response to Influenza A pdmH1N1 or H7N9 Virus Infection. Tzu-Hsuan Hsieh, et al. Cells. 2022 Mar;11(5):781. PMC8909308, F4

Genes associated with the interferon signaling canonical pathway. IPA identified those pathways that were differentially expressed between pdmH1N1- and H7N9-infected NHBE cells. DEGs associated with the interferon signaling canonical pathway are shown in color. The color intensity indicates the degree of upregulation (red) or downregulation (green) relative to mock-infected NHBE cells. Solid lines represent direct interactions and dashed lines show indirect interactions.

Possible Homo sapiens genes, matched automatically to the figure's text: IFNG, BAX, NEB, IRF1, SOCS1, GIP, FOS, CAST, MAK, IRF9, F9, FAS, STX12, PSMB8, SMAR
